RHEA:14461: sarsapogenin 3beta-glucosyltransferase

Enzyme classification: EC 2.4.1.193, sarsapogenin 3beta-glucosyltransferase
Equation: (25S)-5beta-spirostan-3beta-ol + UDP-alpha-D-glucose = (25S)-5beta-spirostan-3beta-yl beta-D-glucoside + UDP + H(+)
Left side:
- (25S)-5beta-spirostan-3beta-ol [(25S)-5β-spirostan-3β-ol]: CHEBI:15578; formula C27H44O3, charge 0; SMILES C[C@H]1CC[C@@]2(OC1)O[C@H]1C[C@H]3[C@@H]4CC[C@@H]5C[C@@H](O)CC[C@]5(C)[C@H]4CC[C@]3(C)[C@H]1[C@@H]2C
- UDP-alpha-D-glucose [UDP-α-D-glucose(2−)]: CHEBI:58885; formula C15H22N2O17P2, charge -2; SMILES O=c1ccn([C@@H]2O[C@H](COP(=O)([O-])OP(=O)([O-])O[C@H]3O[C@H](CO)[C@@H](O)[C@H](O)[C@H]3O)[C@@H](O)[C@H]2O)c(=O)[nH]1
Right side:
- (25S)-5beta-spirostan-3beta-yl beta-D-glucoside [(25S)-5β-spirostan-3β-yl β-D-glucoside]: CHEBI:15579; formula C33H54O8, charge 0; SMILES C[C@H]1CC[C@@]2(OC1)O[C@H]1C[C@H]3[C@@H]4CC[C@@H]5C[C@@H](O[C@@H]6O[C@H](CO)[C@@H](O)[C@H](O)[C@H]6O)CC[C@]5(C)[C@H]4CC[C@]3(C)[C@H]1[C@@H]2C
- UDP [UDP(3−)]: CHEBI:58223; formula C9H11N2O12P2, charge -3; SMILES O=c1ccn([C@@H]2O[C@H](COP(=O)([O-])OP(=O)([O-])[O-])[C@@H](O)[C@H]2O)c(=O)[nH]1
- H(+) [hydron]: CHEBI:15378; formula H, charge 1; SMILES [H+]
Reaction SMILES (left to right): [H][C@]12CC[C@]3([H])[C@]([H])(CC[C@@]4(C)[C@@]3([H])C[C@]3([H])O[C@]5(CC[C@H](C)CO5)[C@@H](C)[C@]43[H])[C@@]1(C)CC[C@H](O)C2.O=C1C=CN([C@@H]2O[C@H](COP(=O)([O-])OP(=O)([O-])O[C@H]3O[C@H](CO)[C@@H](O)[C@H](O)[C@H]3O)[C@@H](O)[C@H]2O)C(=O)N1>>[H][C@]12CC[C@]3([H])[C@]([H])(CC[C@@]4(C)[C@@]3([H])C[C@]3([H])O[C@]5(CC[C@H](C)CO5)[C@@H](C)[C@]43[H])[C@@]1(C)CC[C@H](O[C@@H]1O[C@H](CO)[C@@H](O)[C@H](O)[C@H]1O)C2.O=C1C=CN([C@@H]2O[C@H](COP(=O)([O-])OP(=O)([O-])[O-])[C@@H](O)[C@H]2O)C(=O)N1.[H+]
Status: approved, chemically balanced.
Gene Ontology function: GO:0047249 sarsapogenin 3-beta-glucosyltransferase activity
Cross-references: MetaCyc 2.4.1.193-RXN; KEGG R04359
Comment: Published in: Paczkowski, C. and Wojciechowski, Z.A. The occurrence of UDPG-dependent glucosyltransferase specific for sarsasapogenin in Asparagus officinalis. Phytochemistry 27 (1988) 2743–2747.
